Stearoyllipoteichoic acid (n=24), linked, D-alanine substituted (cpd15775) in ModelSEED biochemistry

formula C195H360N24O159P24, charge -24, mass 6324.0

Formed in:
- 24 ATP + 24 D-Alanine + Stearoyllipoteichoic acid (n=24), linked, unsubstituted <=> 24 PPi + 24 AMP + 24 H+ + Stearoyllipoteichoic acid (n=24), linked, D-alanine substituted (rxn10318)
Consumed in:
- 0.004866 Palmitoyllipoteichoic acid (n=24), linked, unsubstituted + 0.001122 Myristoyllipoteichoic acid (n=24), linked, unsubstituted + 0.001761 Stearoyllipoteichoic acid (n=24), linked, unsubstituted + 0.003687 Isoheptadecanoyllipoteichoic acid (n=24), linked, unsubstituted + 0.008667 Anteisoheptadecanoyllipoteichoic acid (n=24), linked, unsubstituted + 0.0005365 Isotetradecanoyllipoteichoic acid (n=24), linked, unsubstituted + 0.009356 Isopentadecanoyllipoteichoic acid (n=24), linked, unsubstituted + 0.01585 Anteisopentadecanoyllipoteichoic acid (n=24), linked, unsubstituted + 0.002264 Isohexadecanoyllipoteichoic acid (n=24), linked, unsubstituted + 0.002269 Palmitoyllipoteichoic acid (n=24), linked, glucose substituted + 0.0005201 Myristoyllipoteichoic acid (n=24), linked, glucose substituted + 0.0008257 Stearoyllipoteichoic acid (n=24), linked, glucose substituted + 0.001724 Isoheptadecanoyllipoteichoic acid (n=24), linked, glucose substituted + 0.004053 Anteisoheptadecanoyllipoteichoic acid (n=24), linked, glucose substituted + 0.0002488 Isotetradecanoyllipoteichoic acid (n=24), linked, glucose substituted + 0.00435 Isopentadecanoyllipoteichoic acid (n=24), linked, glucose substituted + 0.00737 Anteisopentadecanoyllipoteichoic acid (n=24), linked, glucose substituted + 0.001056 Isohexadecanoyllipoteichoic acid (n=24), linked, glucose substituted + 0.002032 Palmitoyllipoteichoic acid (n=24), linked, N-acetyl-D-glucosamine + 0.0004655 Myristoyllipoteichoic acid (n=24), linked, N-acetyl-D-glucosamine + 0.0007401 Stearoyllipoteichoic acid (n=24), linked, N-acetyl-D-glucosamine + 0.001545 Isoheptadecanoyllipoteichoic acid (n=24), linked, N-acetyl-D-glucosamine + 0.003631 Anteisoheptadecanoyllipoteichoic acid (n=24), linked, N-acetyl-D-glucosamine + 0.0002227 Isotetradecanoyllipoteichoic acid (n=24), linked, N-acetyl-D-glucosamine + 0.003895 Isopentadecanoyllipoteichoic acid (n=24), linked, N-acetyl-D-glucosamine + 0.006599 Anteisopentadecanoyllipoteichoic acid (n=24), linked, N-acetyl-D-glucosamine + 0.0009457 Isohexadecanoyllipoteichoic acid (n=24), linked, N-acetyl-D-glucosamine + 0.006441 Palmitoyllipoteichoic acid (n=24), linked, D-alanine substituted + 0.00148 Myristoyllipoteichoic acid (n=24), linked, D-alanine substituted + 0.002339 Stearoyllipoteichoic acid (n=24), linked, D-alanine substituted + 0.004889 Isoheptadecanoyllipoteichoic acid (n=24), linked, D-alanine substituted + 0.01149 Anteisoheptadecanoyllipoteichoic acid (n=24), linked, D-alanine substituted + 0.0007078 Isotetradecanoyllipoteichoic acid (n=24), linked, D-alanine substituted + 0.01236 Isopentadecanoyllipoteichoic acid (n=24), linked, D-alanine substituted + 0.02094 Anteisopentadecanoyllipoteichoic acid (n=24), linked, D-alanine substituted + 0.002997 Isohexadecanoyllipoteichoic acid (n=24), linked, D-alanine substituted <=> Lipoteichoic acid content (rxn10200)
- 5.32e-05 Palmitoyllipoteichoic acid (n=24), linked, D-alanine substituted + 5.37e-05 Myristoyllipoteichoic acid (n=24), linked, D-alanine substituted + 5.27e-05 Stearoyllipoteichoic acid (n=24), linked, D-alanine substituted <=> Unbranched, D-alanine lipoteichoic acid (rxn12480)